3,4-epoxybutane-1,2-diol
Homo sapiens, Comparative Toxicogenomics Database, MeSH C080053

3,4-epoxybutane-1,2-diol metabolite results in increased mutagenesis of gene:
- HPRT1 (PMID 20853577)
